Iron-sulfur cluster biosynthesis in Sodalis glossinidius (strain morsitans)

Class: Cofactor biosynthesis

Member: Cysteine desulfuration protein SufE, gene sufE (SG1436), UniProt Q2NT14
  Location: Cytoplasm
  Function: Participates in cysteine desulfuration mediated by SufS. Cysteine desulfuration mobilizes sulfur from L-cysteine to yield L-alanine and constitutes an essential step in sulfur metabolism for biosynthesis of a variety of sulfur-containing biomolecules. Functions as a sulfur acceptor for SufS, by mediating the direct transfer of the sulfur atom from the S-sulfanylcysteine of SufS, an intermediate product of cysteine desulfuration process.
  Evidence for the pathway: by sequence model
